Kir4.2
Class: voltage-gated ion channel
Family: Inwardly rectifying potassium channels (KIR)
Genes: human KCNJ15; mouse Kcnj15; rat Kcnj15

Ligands:
- Endogenous: K+ (activator, activation; mouse; PMID 9882736, 22025665)
- Ba2+ (channel blocker, antagonist; mouse; Kir4.2 expressed in Xenopus oocytes; PMID 9882736)
- Cs+ (channel blocker, antagonist; mouse; Kir4.2 expressed in Xenopus oocytes; PMID 9882736)
- H+ (gating inhibitor, antagonist; pEC50 6.7-7.1; rat; PMID 11306656)